Relations of Homo sapiens IMPDH1 in HumanCyc, through Pathway Commons
These relations were computed from reaction records, so a cited paper may support only one of the underlying steps.

IMPDH1 catalyses a step that follows the step catalysed by ADAL [PMID 2902093, 7763314, 7903306, 21755941, 32144205]; AMPD1 [PMID 1400401, 1429593, 2345176, 2902093, 7763314, 7903306 and 2 more]; AMPD2 [PMID 1400401, 1429593, 2345176, 2902093, 7646062, 7763314 and 4 more]; AMPD3 [PMID 1400401, 1429593, 2345176, 2902093, 7763314, 7903306 and 2 more].